Pathway figure: Gamma-amino butyric acid metabolic pathway
Paper: Inherited disorders of GABA metabolism. Phillip L Pearl, et al. Future Neurol. ;1(5):631-636. PMC3675887, F1
Candidate Homo sapiens genes, from OCR of the figure and alias matching: PLP1, ABAT, ALDH5A1

Caption: γ-amino butyric acid metabolic pathway.
